Lipoteichoic acid biosynthesis in Bacillus cereus (strain ZK / E33L)

Class: Cell wall biogenesis

Member: D-alanine--D-alanyl carrier protein ligase, gene dltA (BCE33L1261), UniProt Q63E02, EC 6.2.1.54
  holo-[D-alanyl-carrier protein] + D-alanine + ATP = D-alanyl-[D-alanyl-carrier protein] + AMP + diphosphate [RHEA:55132]
  Location: Cytoplasm
  Evidence for the pathway: by sequence model
Member: D-alanyl carrier protein, gene dltC (BCE33L1259), UniProt Q63E04
  Location: Cytoplasm
  Function: Carrier protein involved in the D-alanylation of lipoteichoic acid (LTA). The loading of thioester-linked D-alanine onto DltC is catalyzed by D-alanine--D-alanyl carrier protein ligase DltA. The DltC-carried D-alanyl group is further transferred to cell membrane phosphatidylglycerol (PG) by forming an ester bond, probably catalyzed by DltD. D-alanylation of LTA plays an important role in modulating the properties of the cell wall in Gram-positive bacteria, influencing the net charge of the cell wall.
  Evidence for the pathway: by sequence model
